Loss of uracil DNA glycosylase (UNG) activity leads to persistence of uracil (U) and 5-fluorouracil (FU) bases in DNA
Ablating UNG activity in a mouse model inhibits colorectal cancer growth by increasing tumor immunogenicity. Eric S. Christenson, et al. JCI Insight. 2025 Jul 15;10(16). PMC12406714, F1

The uracil base excision repair pathway (UBER, left) efficiently excises U and FU (not shown) bases from DNA irrespective of whether the base pairs involve A or G. After the multiple-step pathway is complete, the excised nucleotide is replaced with either dTMP or dCMP using the coding information of the complementary strand base. In the absence of UNG activity (right), U or FU residues persist, leading to transition mutations after the DNA replication machinery encounters the lesion (U/G → T/A). U and FU lesions located on the template strand have been implicated in stalled DNA replication forks, and due to increased wobble base pairing, increase the misincorporation of guanine opposite to the U or FU base. Created with Biorender

Candidate Mus musculus genes, from OCR of the figure and alias matching: Ung, ap, Pol8
